Organism: Pseudomonas aeruginosa PAO1
Location: Cytoplasmic Membrane
General function: dicarboxylic acid transport
Specific function: sodium:dicarboxylate symporter activity

Protein: probable transporter (PA2653); also called yuiF